Organism: Homo sapiens

Regulation collected from pathway and interaction resources:
- E2F4 (Transcription factor E2F4) induces transcription of [this gene product] [HTRI, HTRIdb, DoRothEA confidence D; PMID 11799066]
- FOXP3 (Forkhead box protein P3) regulates transcription of [this gene product] [HTRIdb; PMID 20554955]
- Binding partners, no direction known: RALY [HINT, HuRI; PMID 33961781]; SKA1 [HINT, HPRD, IntAct, Lit-BM-17, SPIKE; PMID 17093495, 19360002, 22483620, 26496610, 33961781, 22371557]

Intercellular roles and location: intracellular

Target: SKA2
Identifier: Q8WVK7
Protein name: Spindle and kinetochore-associated protein 2